Sulfur metabolism in Komagataella phaffii GS115
Subsystem of OptFlux repository model iLC915, a genome-scale metabolic model of Komagataella phaffii GS115. It holds 7 reactions and 5 genes.

1. ATP:sulfate adenylyltransferase (r598)
   Sulfate_H2SO4 + ATP_C10H16N5O13P3 => Diphosphate_P2H4O7 + Adenylyl sulfate_C10H14N5O10PS  (cytoplasm)
   Genes: PAS_chr1-4_0253

2. ATP:adenylylsulfate 3'-phosphotransferase (r568)
   Adenylyl sulfate_C10H14N5O10PS + ATP_C10H16N5O13P3 => ADP_C10H15N5O10P2 + 3'-Phosphoadenylyl sulfate_C10H15N5O13P2S  (cytoplasm)
   Genes: PAS_chr3_0667

3. 3'-Phospho-5'-adenylyl sulfate 3'-phosphohydrolase (r734)
   H2O_H2O + 3'-Phosphoadenylyl sulfate_C10H15N5O13P2S => Orthophosphate_H3PO4 + Adenylyl sulfate_C10H14N5O10PS  (cytoplasm)
   Genes: PAS_chr2-1_0547

4. adenosine 3',5'-bisphosphate,sulfite:oxidized-thioredoxin oxidoreductase (3'-phosphoadenosine-5'-phosphosulfate -forming) (r282)
   Thioredoxin_C10H14N4O4S2R4 + 3'-Phosphoadenylyl sulfate_C10H15N5O13P2S => Adenosine 3',5'-bisphosphate_C10H15N5O10P2 + Thioredoxin disulfide_C10H12N4O4S2R4 + Sulfite_H2SO3  (cytoplasm)

5. Hydrogen-sulfide:ferredoxin oxidoreductase (r283)
   Sulfite_H2SO3 + 6 Reduced ferredoxin + 6 H+_H => Hydrogen sulfide_H2S + 3 H2O_H2O + 6 Oxidized ferredoxin  (cytoplasm)

6. Adenosine 3',5'-bisphosphate 3'-phosphohydrolase (r733)
   H2O_H2O + Adenosine 3',5'-bisphosphate_C10H15N5O10P2 => Orthophosphate_H3PO4 + AMP_C10H14N5O7P  (cytoplasm)
   Genes: PAS_chr2-1_0547

7. hydrogen-sulfide:NADP+ oxidoreductase (r274)
   Sulfite_H2SO3 + 3 NADPH_C21H30N7O17P3 + 3 H+_H => Hydrogen sulfide_H2S + 3 H2O_H2O + 3 NADP+_C21H29N7O17P3  (cytoplasm)
   Genes: PAS_chr4_0369 or PAS_chr3_1084